Glycan: (Glc)1 (Neu5Gc)1 (Cer)1
KEGG glycan G01492

## Properties
* Mass: 469.4 (Cer)
* Composition: (Glc)1 (Neu5Gc)1 (Cer)1

## Cross-references
* CCSD
* :
* 2214
* 5060
* 5308
* 32225
* GlyTouCan:
* G44547MV
* JCGGDB:
* JCGG-STR024960
